Pathway: tricarboxylic acid cycle
Organism: Helicobacter pylori (strain P12)

Class: Carbohydrate metabolism

Sub-pathway: oxaloacetate from (S)-malate (quinone route)
Step 1 of 1: Probable malate:quinone oxidoreductase, gene mqo (HPP12_0089), UniProt B6JPI8, EC 1.1.5.4
  (S)-malate + a quinone = a quinol + oxaloacetate [RHEA:46012]
  Cofactors: FAD
  Evidence for the pathway: by sequence model
